Organism: Homo sapiens
Source: CORUM
Cell line: HEK293 cells
Purification: coimmunoprecipitation
Reference: PMID 26811329

Subunits (2):
- ADRA2B (adrenoceptor alpha 2B): Alpha-2B adrenergic receptor
- GGA3 (golgi associated, gamma adaptin ear containing, ARF binding protein 3): ADP-ribosylation factor-binding protein GGA3

Complex: ADRA2B-GGA3 complex
Functions: intracellular protein transport; G protein-coupled receptor signaling pathway; adrenergic receptor signaling pathway
